Personalized Pathway Enrichment Map of Putative Cancer Genes from Next Generation Sequencing Data
Personalized Pathway Enrichment Map of Putative Cancer Genes from Next Generation Sequencing Data. Peilin Jia, et al. PLoS One. 2012;7(5):e37595. PMC3356304, F3

For each sample, the top panel shows the pathway crosstalk map, and the bottom panel shows the genes contributing to the crosstalk. In the top panel, each node represents a pathway with the node color proportional to the pathway enrichment P value. The edge represents crosstalk event between the connected nodes (pathways), with edge width proportional to shared MutGenes and edge color proportional to the P value of the crosstalk event. In the bottom panel, a matrix shows the profile of genes in the significant pathways, with rows for MutGenes and columns for pathways. When a MutGene is observed in a pathway, the corresponding box is in red.
